A KEGG ortholog group

[Pathways]
- Peptidoglycan biosynthesis (map00550)
- Metabolic pathways (map01100)
- beta-Lactam resistance (map01501)

[Functional classification]
- KEGG Orthology (KO) > Brite Hierarchies > Protein families: metabolism > Glycosyltransferases
- KEGG Orthology (KO) > Brite Hierarchies > Protein families: metabolism > Peptidoglycan biosynthesis and degradation proteins
- Glycosyltransferases > Polysaccharide > Bacterial polysaccharide (excluding LPS)
- Peptidoglycan biosynthesis and degradation proteins > Peptidoglycan biosynthesis and degradation > Glycosyltransferase/DD-Transpeptidase (Class A PBP)

This ortholog is penicillin-binding protein 1B.
KEGG ortholog K03693
Symbol: pbp1b

[Cross-references]
- COG: COG0744
- CAZy: GT51

[References]
- Hoskins J et al. Gene disruption studies of penicillin-binding proteins 1a, 1b, and 2a in Streptococcus pneumoniae. J Bacteriol 181:6552-5 (1999) doi:10.1128/JB.181.20.6552-6555.1999
